Striatum
Organism: Homo sapiens
Source: UniProt tissue, tissue

Members (21):
- CAMK1G, DDO, DMPK, DNAJC6, GPR52, GPR88, HID1, HTR1B, HTT, MAPK10, METTL5, NAALAD2, OSTN, PRPF40B, RASGRP2, SEPTIN4, SLC6A3, TDP2, UBE2K, UQCRC1, ZACN